# Mirogabalin besylate (USAN)
KEGG drug D10790
Also called: Mirogabalin besilate (JAN)

Properties
- Formula: C12H19NO2. C6H6O3S
- Exact mass: 367.1453
- Mol weight: 367.46

Efficacy
- Pain relief

Targets
- CACNA2D1
- CACNA2D2

Pathways of the targets
- MAPK signaling pathway (hsa04010)

Interactions
- Drug interaction

Classification
- Anatomical Therapeutic Chemical (ATC) classification > N NERVOUS SYSTEM > N02 ANALGESICS > N02B OTHER ANALGESICS AND ANTIPYRETICS > N02BF Gabapentinoids > N02BF03 Mirogabalin
- Therapeutic category of drugs in Japan > 1  Agents affecting nervous system and sensory organs > 11  Agents affecting central nervous system > 119  Miscellaneous > 1190  Miscellaneous
- Target-based classification of drugs > Ion channels > Voltage-gated ion channels > Calcium channels > CACNA2D1
- Target-based classification of drugs > Ion channels > Voltage-gated ion channels > Calcium channels > CACNA2D2
- New drug approvals in Japan [br08318.html] > Drugs with new active ingredients
- New drug approvals in the USA, Europe and Japan [br08328.html] > Approval dates by FDA, EMA and PMDA

Comment
- Treatment of fibromyalgia
- Therapeutic category: 1190
- ATC code: N02BF03
- Chemical structure group: DG02947
- Product (DG02947): D10790<JP>

Cross-references
- CAS: 1138245-21-2
- PubChem: 315431339
